N-Acetylaspartylglutamylglutamate
KEGG compound C20776
Also called: N-Acetyl-L-aspartyl-L-glutamyl-L-glutamate; NAAG2

## Properties
* Formula: C16H23N3O11
* Exact mass: 433.1333
* Mol weight: 433.37

## Reactions
* 2 ATP + N-Acetyl-L-aspartate + 2 L-Glutamate <=> 2 ADP + 2 Orthophosphate + N-Acetylaspartylglutamylglutamate (R10679, EC 6.3.2.42)
* N-Acetylaspartylglutamylglutamate + H2O <=> N-Acetylaspartylglutamate + L-Glutamate (R10688, EC 3.4.17.21)
* ATP + N-Acetylaspartylglutamate + L-Glutamate <=> ADP + Orthophosphate + N-Acetylaspartylglutamylglutamate (R10693, EC 6.3.2.42)

## Pathways
* Alanine, aspartate and glutamate metabolism (map00250)
* Metabolic pathways (map01100)

## Cross-references
* PubChem: 254741243
